Drug group: Nalbuphine
KEGG drug group DG00822

Class:
- Neuropsychiatric agent
- DG01564 Opioid receptor agonist
- Analgesic
- DG01984 Opioid analgesics

Members:
- Nalbuphine (INN)  Nalbuphine hydrochloride (USAN) <US>
